Tobacco Use Disorder
Organism: Homo sapiens
Source: DisGeNet, disease

Members (13):
- AHR, BDNF, CHRNA3, CHRNA5, CHRNA7, CXCL8, CYP2A6, DRD2, IL6, LCP1, LYSMD3, PLEKHG1, RPTOR